Glycerophospholipids
Rattus norvegicus, Comparative Toxicogenomics Database, MeSH D020404

Effects on cell and tissue processes:
- [Plant Extracts affects metabolic process] which results in increased abundance of Glycerophospholipids, in Serum (PMID 34089294)
